Organism: Saccharolobus islandicus (strain Y.N.15.51 / Yellowstone #2) (Sulfolobus islandicus)

Sub-pathway: GMP from XMP (L-Gln route)
Step 1 of 1: GMP synthase [glutamine-hydrolyzing] subunit B, gene guaAB (YN1551_0655), UniProt C3NMG4, EC 6.3.5.2
  XMP + L-glutamine + ATP + H2O = GMP + L-glutamate + AMP + diphosphate + 2 H(+) [RHEA:11680]
  Function: Catalyzes the synthesis of GMP from XMP.
  Evidence for the pathway: by sequence model

Pathway: GMP biosynthesis (purine metabolism) in Saccharolobus islandicus (strain Y.N.15.51 / Yellowstone #2) (Sulfolobus islandicus).
